rhto: Pantothenate and CoA biosynthesis
Organism: Rhodotorula toruloides
25 reactions and 17 genes.

1. 2-aceto-2-hydroxybutanoate synthase, EC 2.2.1.6
   2-oxobutanoate + H+ + pyruvate → (S)-2-acetyl-2-hydroxybutanoate + carbon dioxide  (mitochondrion)
   Genes: (RHTO_03988 and RHTO_03298) or RHTO_03298
   Note: Included by getModelFromHomology

2. ketol-acid reductoisomerase (2-aceto-2-hydroxybutanoate), EC 1.1.1.86
   (S)-2-acetyl-2-hydroxybutanoate + H+ + NADPH → (2R,3R)-2,3-dihydroxy-3-methylpentanoate + NADP(+)  (mitochondrion)
   Genes: RHTO_04566
   Note: Included by getModelFromHomology

3. dihydroxy-acid dehydratase (2,3-dihydroxy-3-methylpentanoate), EC 4.2.1.9
   (2R,3R)-2,3-dihydroxy-3-methylpentanoate → (S)-3-methyl-2-oxopentanoate + H2O  (mitochondrion)
   Genes: RHTO_06694 or RHTO_08062
   Note: Included by getModelFromHomology

4. isoleucine transaminase, EC 2.6.1.42
   2-oxoglutarate + L-isoleucine ⇌ (S)-3-methyl-2-oxopentanoate + L-glutamate  (mitochondrion)
   Genes: RHTO_05760 or RHTO_08045
   Note: Included by getModelFromHomology

5. leucine transaminase, EC 2.6.1.42
   2-oxoglutarate + L-leucine ⇌ 4-methyl-2-oxopentanoate + L-glutamate  (mitochondrion)
   Genes: RHTO_05760 or RHTO_08045
   Note: Included by getModelFromHomology

6. valine transaminase, mitochondiral, EC 2.6.1.42
   2-oxoglutarate + L-valine ⇌ 3-methyl-2-oxobutanoate + L-glutamate  (mitochondrion)
   Genes: RHTO_05760 or RHTO_08045
   Note: Included by getModelFromHomology

7. 3-methyl-2-oxobutanoate hydroxymethyltransferase, EC 2.1.2.11
   3-methyl-2-oxobutanoate + 5,10-methylenetetrahydrofolate + H2O → 2-dehydropantoate + THF  (mitochondrion)
   Genes: RHTO_06605
   Note: Included by getModelFromHomology

8. 2-dehydropantoate 2-reductase, EC 1.1.1.169
   2-dehydropantoate + H+ + NADPH → (R)-pantoate + NADP(+)  (cytoplasm)
   Genes: RHTO_01031
   Note: Identified from homology, manual curation

9. pantothenate synthase, EC 6.3.2.1
   (R)-pantoate + ATP + beta-alanine → (R)-pantothenate + AMP + diphosphate + H+  (cytoplasm)
   Genes: RHTO_03426
   Note: Included by getModelFromHomology

10. pantothenate kinase, EC 2.7.1.33
   (R)-pantothenate + ATP → (R)-4'-phosphopantothenic acid + ADP + H+  (cytoplasm)
   Genes: RHTO_03483
   Note: Included by getModelFromHomology

11. phosphopantothenate-cysteine ligase, EC 6.3.2.5
   (R)-4'-phosphopantothenic acid + CTP + L-cysteine → CMP + diphosphate + H+ + N-[(R)-4-phosphonopantothenoyl]-L-cysteine  (cytoplasm)
   Genes: RHTO_00483
   Note: Included by getModelFromHomology

12. phosphopantothenoylcysteine decarboxylase, EC 4.1.1.36
   H+ + N-[(R)-4-phosphonopantothenoyl]-L-cysteine → carbon dioxide + pantetheine 4'-phosphate  (cytoplasm)
   Genes: RHTO_07357
   Note: Included by getModelFromHomology

13. pantetheine-phosphate adenylyltransferase, EC 2.7.7.3
   ATP + H+ + pantetheine 4'-phosphate → 3'-dephospho-CoA + diphosphate  (cytoplasm)
   Genes: RHTO_06489
   Note: Included by getModelFromHomology

14. 2-oxo-4-methyl-3-carboxypentanoate decarboxylation, EC 2.6.1.42
   (2S)-2-isopropyl-3-oxosuccinate + H+ → 4-methyl-2-oxopentanoate + carbon dioxide  (cytoplasm)
   Genes: RHTO_05760 or RHTO_08045
   Note: Included by getModelFromHomology

15. leucine transaminase, EC 2.6.1.42
   2-oxoglutarate + L-leucine ⇌ 4-methyl-2-oxopentanoate + L-glutamate  (cytoplasm)
   Genes: RHTO_05760 or RHTO_08045
   Note: Included by getModelFromHomology

16. isoleucine transaminase, EC 2.6.1.42
   2-oxoglutarate + L-isoleucine ⇌ (S)-3-methyl-2-oxopentanoate + L-glutamate  (cytoplasm)
   Genes: RHTO_05760 or RHTO_08045
   Note: Included by getModelFromHomology

17. valine transaminase, EC 2.6.1.42
   2-oxoglutarate + L-valine ⇌ 3-methyl-2-oxobutanoate + L-glutamate  (cytoplasm)
   Genes: RHTO_05760 or RHTO_08045
   Note: Included by getModelFromHomology

18. 2-oxo-4-methyl-3-carboxypentanoate decarboxylation, EC 2.6.1.42
   (2S)-2-isopropyl-3-oxosuccinate + H+ → 4-methyl-2-oxopentanoate + carbon dioxide  (mitochondrion)
   Genes: RHTO_05760 or RHTO_08045
   Note: Included by getModelFromHomology

19. acetolactate synthase, EC 2.2.1.6
   H+ + 2 pyruvate → 2-acetyllactic acid + carbon dioxide  (mitochondrion)
   Genes: (RHTO_03988 and RHTO_03298) or RHTO_03298
   Note: Included by getModelFromHomology

20. acetohydroxy acid isomeroreductase, EC 1.1.1.86
   2-acetyllactic acid + H+ + NADPH → (R)-2,3-dihydroxy-3-methylbutanoate + NADP(+)  (mitochondrion)
   Genes: RHTO_04566
   Note: Included by getModelFromHomology

21. dihydroxy-acid dehydratase (2,3-dihydroxy-3-methylbutanoate), EC 4.2.1.9
   (R)-2,3-dihydroxy-3-methylbutanoate → 3-methyl-2-oxobutanoate + H2O  (mitochondrion)
   Genes: RHTO_06694 or RHTO_08062
   Note: Included by getModelFromHomology

22. dephospho-CoA kinase, EC 2.7.1.24
   3'-dephospho-CoA + ATP → ADP + coenzyme A + H+  (mitochondrion)
   Genes: RHTO_04302
   Note: Included by getModelFromHomology

23. L-aminoadipate-semialdehyde dehydrogenase (NADPH), EC 1.2.1.31, 1.2.1.95, 2.7.8.7
   ATP + H+ + L-2-aminoadipate + NADPH → AMP + diphosphate + L-allysine + NADP(+)  (cytoplasm)
   Genes: RHTO_01494 and RHTO_06911
   Note: Identified by MENECO to produce biomass components

24. ATP:pantothenate 4'-phosphotransferase, EC 2.7.1.33
   pantetheine + ATP → ADP + H+ + pantetheine 4'-phosphate  (cytoplasm)
   Genes: RHTO_03483
   Note: Included by getModelFromHomology

25. ATP:pantothenate 4'-phosphotransferase, EC 2.7.1.33
   N-pantothenoylcysteine + ATP → N-[(R)-4-phosphonopantothenoyl]-L-cysteine + ADP + H+  (cytoplasm)
   Genes: RHTO_03483
   Note: Included by getModelFromHomology